RHEA:25347: D-aminoacyl-tRNA deacylase

Enzyme classification: EC 3.1.1.96, D-aminoacyl-tRNA deacylase
Equation: D-tyrosyl-tRNA(Tyr) + H2O = D-tyrosine + tRNA(Tyr)
Left side:
- D-tyrosyl-tRNA(Tyr): GENERIC:9872; reactive part 3-O-adenylyl-D-tyrosine group (CHEBI:78723)
- H2O [water]: CHEBI:15377; formula H2O, charge 0; SMILES O
Right side:
- D-tyrosine [D-tyrosine zwitterion]: CHEBI:58570; formula C9H11NO3, charge 0; SMILES [NH3+][C@H](Cc1ccc(O)cc1)C(=O)[O-]
- tRNA(Tyr): GENERIC:9707; reactive part AMP 3'-end residue (CHEBI:78442)
Reaction SMILES (left to right): *P(=O)([O-])OC[C@H]1O[C@@H](N2C=NC3=C2N=CN=C3N)[C@H](O)[C@@H]1OC(=O)[C@H](N)CC1=CC=C(O)C=C1.[H]O[H]>>[NH3+][C@H](CC1=CC=C(O)C=C1)C(=O)[O-].*P(=O)([O-])OC[C@H]1O[C@@H](N2C=NC3=C(N)N=CN=C32)[C@H](O)[C@@H]1O
Status: approved, chemically balanced.
Gene Ontology function: GO:0051500 D-tyrosyl-tRNA(Tyr) deacylase activity
Cross-references: MetaCyc RXN-19727
Specific form of: a D-aminoacyl-tRNA + H2O = a tRNA + a D-alpha-amino acid + H(+) (RHEA:13953)

Enzymes curated in Swiss-Prot (10 proteins, 10 organisms):
- Escherichia coli (strain K12): dtd, D-aminoacyl-tRNA deacylase (P0A6M4; experimental; PMID:10383414, PMID:24302572, PMID:27224426, PMID:4292198)
- Mus musculus (Mouse): Dtd2, D-aminoacyl-tRNA deacylase 2 (Q8BHA3; experimental; PMID:29410408)
- Plasmodium falciparum (isolate 3D7): DTD, D-aminoacyl-tRNA deacylase (Q8IIS0; experimental; PMID:20007323, PMID:24302572, PMID:27224426)
- Pyrococcus abyssi (strain GE5 / Orsay): dtdA, D-aminoacyl-tRNA deacylase (Q9V2R8; experimental; PMID:16844682, PMID:17251192)
- Saccharolobus solfataricus (strain ATCC 35092 / DSM 1617 / JCM 11322 / P2) (Sulfolobus solfataricus): dtdA, D-aminoacyl-tRNA deacylase (Q97WI2; experimental; PMID:16844682)
- Saccharomyces cerevisiae (strain ATCC 204508 / S288c) (Baker's yeast): DTD1, D-aminoacyl-tRNA deacylase (Q07648; experimental; PMID:10766779)
- Synechocystis sp. (strain ATCC 27184 / PCC 6803 / Kazusa): dtd3, D-aminoacyl-tRNA deacylase (P73335; experimental; PMID:19332551)
- Danio rerio (Zebrafish) (Brachydanio rerio): dtd2, D-aminoacyl-tRNA deacylase 2 (Q68EL2; by similarity)
- Gallus gallus (Chicken): DTD2, D-aminoacyl-tRNA deacylase 2 (E1C762; by similarity)
- Homo sapiens (Human): DTD2, D-aminoacyl-tRNA deacylase 2 (Q96FN9; by similarity)

Literature: PMID:10383414, PMID:11568181, PMID:10918062
